KRTAP3-3 (Homo sapiens): relations recorded in Comparative Toxicogenomics Database
Pathway Commons computed the links between genes from records about chemicals. Many just mean that two genes share a chemical or a treatment in the cited papers.

KRTAP3-3 is affected by CGP 52608 [PMID 28238834]; benzo[a]pyrene [PMID 27901495]; beta-naphthoflavone [PMID 32151702]; cadmium atom [PMID 35301059]; sodium arsenite [PMID 29301061].
KRTAP3-3 is in a complex with RORA.